ABT-737
organism not stated, Comparative Toxicogenomics Database, MeSH C501332

ABT-737 binds to protein:
- BCL2, BCL2L1 (PMID 17097560)
- BCL2L2 (PMID 23353698)

ABT-737 results in decreased activity of protein:
- BCL2 (PMID 24321340)

Interactions in context:
- ABT-737 inhibits the reaction [BCL2 protein results in decreased susceptibility to Erlotinib Hydrochloride] (PMID 23894143)
- ABT-737 inhibits the reaction [BCL2L2 protein results in decreased susceptibility to Erlotinib Hydrochloride] (PMID 23894143)
- [ABT-737 co-treated with Cisplatin] results in decreased activity of MCL1 protein (PMID 21880625)
- [ABT-737 co-treated with Etoposide] results in decreased activity of MCL1 protein (PMID 21880625)
- MCL1 protein results in decreased susceptibility to ABT-737 (PMID 21664043)

Effects on cell and tissue processes:
- ABT-737 promotes the reaction [Bortezomib results in increased apoptotic process], in Cell Line, Tumor (PMID 18591385)
- ABT-737 promotes the reaction [Bortezomib results in increased apoptotic process], in Tumor Cells, Cultured (PMID 18591385)
- ABT-737 promotes the reaction [carfilzomib results in increased apoptotic process], in Cell Line, Tumor (PMID 18591385)
- ABT-737 promotes the reaction [Bortezomib results in decreased regulation of mitochondrial membrane potential], in Cell Line, Tumor (PMID 18591385)
- ABT-737 promotes the reaction [carfilzomib results in decreased regulation of mitochondrial membrane potential], in Cell Line, Tumor (PMID 18591385)
